Organism: Bos taurus
Type: enzyme
Specific function: Transcriptional coactivator for CREB1 which activates transcription through both consensus and variant cAMP response element (CRE) sites. Acts as a coactivator, in the SIK/TORC signaling pathway, being active when dephosphorylated and acts independently of CREB1 'Ser-133' phosphorylation. Enhances the interaction of CREB1 with TAF4. Regulates gluconeogenesis as a component of the LKB1/AMPK/TORC2 signaling pathway. Regulates the expression of specific genes such as the steroidogenic gene, StAR. Potent coactivator of PPARGC1A and inducer of mitochondrial biogenesis in muscle cells (By similarity).

Associated metabolites
Cyclic AMP

Protein: CREB-regulated transcription coactivator 2 (gene CRTC2, UniProt Q08E26, BMDBP01998)